Equation: a (2E,4Z)-dienoyl-CoA + NADPH + H(+) = a 4,5-saturated-(3E)-enoyl-CoA + NADP(+)
Left side:
- a (2E,4Z)-dienoyl-CoA [(2E,4Z)-dienoyl-CoA(4−)]: CHEBI:85099; formula C26H35N7O17P3SR, charge -4; SMILES */C=C\C=C\C(=O)SCCNC(=O)CCNC(=O)[C@H](O)C(C)(C)COP(=O)([O-])OP(=O)([O-])OC[C@H]1O[C@@H](n2cnc3c(N)ncnc32)[C@H](O)[C@@H]1OP(=O)([O-])[O-]
- NADPH [NADPH(4−)]: CHEBI:57783; formula C21H26N7O17P3, charge -4; SMILES NC(=O)C1=CN([C@@H]2O[C@H](COP(=O)([O-])OP(=O)([O-])OC[C@H]3O[C@@H](n4cnc5c(N)ncnc54)[C@H](OP(=O)([O-])[O-])[C@@H]3O)[C@@H](O)[C@H]2O)C=CC1
- H(+) [hydron]: CHEBI:15378; formula H, charge 1; SMILES [H+]
Right side:
- a 4,5-saturated-(3E)-enoyl-CoA [4-saturated-trans-3-enoyl-CoA(4−)]: CHEBI:85493; formula C26H37N7O17P3SR, charge -4; SMILES *C/C=C/CC(=O)SCCNC(=O)CCNC(=O)[C@H](O)C(C)(C)COP(=O)([O-])OP(=O)([O-])OC[C@H]1O[C@@H](n2cnc3c(N)ncnc32)[C@H](O)[C@@H]1OP(=O)([O-])[O-]
- NADP(+) [NADP(3−)]: CHEBI:58349; formula C21H25N7O17P3, charge -3; SMILES NC(=O)c1ccc[n+]([C@@H]2O[C@H](COP(=O)([O-])OP(=O)([O-])OC[C@H]3O[C@@H](n4cnc5c(N)ncnc54)[C@H](OP(=O)([O-])[O-])[C@@H]3O)[C@@H](O)[C@H]2O)c1
Reaction SMILES (left to right): */C=C\C=C\C(=O)SCCNC(=O)CCNC(=O)[C@H](O)C(C)(C)COP(=O)([O-])OP(=O)([O-])OC[C@H]1O[C@@H](N2C=NC3=C2N=CN=C3N)[C@H](O)[C@@H]1OP(=O)([O-])[O-].NC(=O)C1=CN([C@@H]2O[C@H](COP(=O)([O-])OP(=O)([O-])OC[C@H]3O[C@@H](N4C=NC5=C4N=CN=C5N)[C@H](OP(=O)([O-])[O-])[C@@H]3O)[C@@H](O)[C@H]2O)C=CC1.[H+]>>*C/C=C/CC(=O)SCCNC(=O)CCNC(=O)[C@H](O)C(C)(C)COP(=O)([O-])OP(=O)([O-])OC[C@H]1O[C@@H](N2C=NC3=C2N=CN=C3N)[C@H](O)[C@@H]1OP(=O)([O-])[O-].NC(=O)C1=CC=C[N+]([C@@H]2O[C@H](COP(=O)([O-])OP(=O)([O-])OC[C@H]3O[C@@H](N4C=NC5=C4N=CN=C5N)[C@H](OP(=O)([O-])[O-])[C@@H]3O)[C@@H](O)[C@H]2O)=C1
Status: approved, chemically balanced.
General form of 8 reaction(s):
- (2E,4Z,7Z,10Z,13Z,16Z,19Z)-docosaheptaenoyl-CoA + NADPH + H(+) = (3E,7Z,10Z,13Z,16Z,19Z)-docosahexaenoyl-CoA + NADP(+) (RHEA:44920)
- (2E,4Z)-tetradecadienoyl-CoA + NADPH + H(+) = (3E)-tetradecenoyl-CoA + NADP(+) (RHEA:83171)
- (2E,4Z)-hexadecadienoyl-CoA + NADPH + H(+) = (3E)-hexadecenoyl-CoA + NADP(+) (RHEA:83227)
- (2E,4Z)-decadienoyl-CoA + NADPH + H(+) = (3E)-decenoyl-CoA + NADP(+) (RHEA:84571)
- (2E,4Z,7Z)-decatrienoyl-CoA + NADPH + H(+) = (3E,7Z)-decadienoyl-CoA + NADP(+) (RHEA:84579)
- (2E,4Z,7Z,10Z)-hexadecatetraenoyl-CoA + NADPH + H(+) = (3E,7Z,10Z)-hexadecatrienoyl-CoA + NADP(+) (RHEA:84587)
- (2E,4Z,7Z,10Z,13Z)-hexadecapentaenoyl-CoA + NADPH + H(+) = (3E,7Z,10Z,13Z)-hexadecatetraenoyl-CoA + NADP(+) (RHEA:84755)
- (2E,4Z,7Z,10Z,13Z,16Z)-docosahexaenoyl-CoA + NADPH + H(+) = (3E,7Z,10Z,13Z,16Z)-docosapentaenoyl-CoA + NADP(+) (RHEA:84763)

Enzymes curated in Swiss-Prot (12 proteins, 8 organisms):
- Homo sapiens (Human): DECR1 (Q16698; physiological direction left-to-right; experimental; PMID:15531764, PMID:26474213); DECR2 (Q9NUI1; experimental; PMID:11514237, PMID:22745130)
- Mus musculus (Mouse): Decr1 (Q9CQ62; by similarity); Decr2 (Q9WV68; experimental; PMID:10464321)
- Rattus norvegicus (Rat): Decr1 (Q64591; by similarity); Decr2 (Q9Z2M4; experimental; PMID:10333503, PMID:11514237)
- Saccharomyces cerevisiae (strain ATCC 204508 / S288c) (Baker's yeast): SPS19 (P32573; experimental; PMID:9268358)
- Arabidopsis thaliana (Mouse-ear cress): At3g12800 (Q9LTV6; curator inference)
- Caenorhabditis elegans: decr-1.3 (Q22230; by similarity); decr-1.2 (Q23116; by similarity)
- Danio rerio (Zebrafish) (Brachydanio rerio): decr2 (Q6NV34; by similarity)
- Pongo abelii (Sumatran orangutan) (Pongo pygmaeus abelii): DECR2 (Q5RBV3; by similarity)

Literature: PMID:9268358, PMID:729581, PMID:11514237, PMID:6749495, PMID:15531764, PMID:10464321

Enzyme classification: EC 1.3.1.124, 2,4-dienoyl-CoA reductase [(3E)-enoyl-CoA-producing]
Cross-references: MetaCyc RXN-7835; KEGG R12630
Rhea entry RHEA:61892.
